G protein-coupled receptor 61
KEGG ortholog K08414
Symbol: GPR61

## Functional classification
- KEGG Orthology (KO) > Brite Hierarchies > Protein families: signaling and cellular processes > G protein-coupled receptors
- G protein-coupled receptors > Rhodopsin family > Others > Orphan GPCRs / unclassified GPCRs

## Genes in model organisms
- Homo sapiens (human): GPR61
- Mus musculus (house mouse): Gpr61
- Rattus norvegicus (rat): Gpr61
- Danio rerio (zebrafish): si:ch211-213o11.11, gpr61l, gpr61

## References
- Cikos S et al. Cloning of a novel biogenic amine receptor-like G protein-coupled receptor expressed in human brain. Biochim Biophys Acta 1521:66-72 (2001) PMID:11690637
